Reaction: carotenoid psi-end group lyase (decyclizing)
KEGG reaction R06960

Equation
all-trans-Neurosporene <=> alpha-Zeacarotene

Compounds
  all-trans-Neurosporene (C05431, C40H58)
  alpha-Zeacarotene (C14146, C40H58)

Substrate-product pairs
  all-trans-Neurosporene / alpha-Zeacarotene (RC01612)

Enzymes
  lycopene epsilon-cyclase (EC 5.5.1.18)

Orthologs
  lycopene epsilon-cyclase (lcyE, crtL2, K06444): Arabidopsis LUT2

Comment
  lycopene epsilon cyclase

References
  Cunningham FX Jr et al. Functional analysis of the beta and epsilon lycopene cyclase enzymes of Arabidopsis reveals a mechanism for control of cyclic carotenoid formation. Plant Cell 8:1613-26 (1996) PMID:8837512
